Relations of Homo sapiens CHPT1 in Recon X, through Pathway Commons
Pathway Commons derived these pairs by rule from the database's reactions. Any PMIDs belong to those reactions, and may not test the pair.

CHPT1 catalyses a step that follows the step catalysed by CMPK1 [PMID 10191259, 10462544, 11912132, 12221122]; DGKA; DGKB; DGKD; DGKG; DGKH; DGKI; DGKQ; DGKZ; LPL [PMID 1969408]; MOGAT1; MOGAT2; PCYT1A [PMID 9593753, 10191259, 10893425, 12216837, 12221122]; PCYT1B [PMID 9593753, 10191259, 10893425, 12216837, 12221122]; PCYT2; PLCB3 [PMID 1644792, 2167438, 7607669, 7612006, 7633416, 7789993 and 16 more]; PLCB4 [PMID 1644792, 2167438, 7607669, 7612006, 7633416, 7789993 and 16 more]; PLCD1 [PMID 1644792, 2167438, 7607669, 7612006, 7633416, 7789993 and 16 more]; PLCD3 [PMID 1644792, 2167438, 7607669, 7612006, 7633416, 7789993 and 16 more]; PLCD4 [PMID 1644792, 2167438, 7607669, 7612006, 7633416, 7789993 and 16 more]; PLCE1 [PMID 1644792, 2167438, 7607669, 7612006, 7633416, 7789993 and 16 more]; PLCG1 [PMID 1644792, 2167438, 7607669, 7612006, 7633416, 7789993 and 16 more]; PLCG2 [PMID 1644792, 2167438, 7607669, 7612006, 7633416, 7789993 and 16 more]; PLCH1 [PMID 1644792, 2167438, 7607669, 7612006, 7633416, 7789993 and 16 more]; PLCH2 [PMID 1644792, 2167438, 7607669, 7612006, 7633416, 7789993 and 16 more].
CHPT1 catalyses a step that follows the step catalysed by PLCL1 [PMID 1644792, 2167438, 7607669, 7612006, 7633416, 7789993 and 16 more]; PLCXD2 [PMID 1644792, 2167438, 7607669, 7612006, 7633416, 7789993 and 16 more]; PLCZ1 [PMID 1644792, 2167438, 7607669, 7612006, 7633416, 7789993 and 16 more]; PLPP1; PLPP2; PLPP3; SGMS1 [PMID 4339164, 4817756, 10191259, 10893425, 12216837, 12221122 and 4 more]; SLC35A1 [PMID 9010752, 9644260, 10191259, 12221122, 12759756]; ST3GAL1 [PMID 7901202, 8027041, 8288606, 8920913, 10191259, 10504389 and 1 more]; ST3GAL2 [PMID 7901202, 8027041, 8288606, 8920913, 9266697, 10191259 and 2 more]; ST3GAL5 [PMID 9822625, 10191259, 12221122]; ST3GAL6 [PMID 10191259, 10206952, 12221122]; ST6GAL1 [PMID 8027041, 10191259, 12221122]; ST6GALNAC1 [PMID 10191259, 10536037, 12221122]; ST6GALNAC2 [PMID 10191259, 12221122]; ST6GALNAC3 [PMID 10191259, 12221122]; ST6GALNAC5 [PMID 10191259, 12221122]; ST6GALNAC6 [PMID 10191259, 12221122]; ST8SIA1 [PMID 9199191, 10191259, 12221122]; ST8SIA5 [PMID 9199191, 10191259, 12221122].
CHPT1 catalyses a step that precedes the step catalysed by ABCB4 [PMID 7912658, 11826283]; AK5 [PMID 10215863]; ATP10A [PMID 10198212, 10856717, 11353404]; ATP8A1 [PMID 10198212, 10856717, 11353404]; CDIPT [PMID 2425833]; CMPK1 [PMID 10191259, 10462544, 11912132, 12221122]; HMGCR [PMID 9923963, 11306702]; LRAT [PMID 1503811, 9920938, 14596594, 15474300]; NT5C3A [PMID 11795870]; PIGF [PMID 8463218, 10191259, 10781593, 12221122, 15208306, 15632136]; PIGG [PMID 10191259, 12221122, 15208306, 15632136]; PIGN [PMID 10191259, 10574991, 12221122]; PIGO [PMID 8463218, 10191259, 10781593, 12221122, 15208306, 15632136]; PLA2G2A [PMID 9272153, 9417066]; PLD2 [PMID 9395408, 9582313]; PTDSS1 [PMID 19014349]; PTDSS2; SGMS1 [PMID 4339164, 4817756, 10191259, 10893425, 12216837, 12221122 and 4 more]; SLC35A1 [PMID 9010752, 9644260, 10191259, 12221122, 12759756].
CHPT1 controls consumption of 1,2-diacyl-sn-glycerol [PMID 10191259, 10893425, 12216837, 12221122]; CDP-choline [PMID 10191259, 10893425, 12216837, 12221122]; CDP-ethanolamine(1-) [PMID 10191259, 12221122]; cytidine 5'-monophosphate(2-) [PMID 10191259, 12221122]; diglyceride; phosphatidylethanolamine [PMID 10191259, 12221122].
CHPT1 controls production of 1,2-diacyl-sn-glycero-3-phosphocholine(1+); 1,2-diacyl-sn-glycerol [PMID 10191259, 12221122]; CDP-ethanolamine(1-) [PMID 10191259, 12221122]; cytidine 5'-monophosphate(2-) [PMID 10191259, 10893425, 12216837, 12221122]; phosphatidylethanolamine [PMID 10191259, 12221122].